Organism: Streptococcus pyogenes serotype M3 (strain SSI-1)

Member: Thymidylate synthase, gene thyA (SPs1252), UniProt P0DG67, EC 2.1.1.45
  dUMP + (6R)-5,10-methylene-5,6,7,8-tetrahydrofolate = 7,8-dihydrofolate + dTMP [RHEA:12104]
  Location: Cytoplasm
  Evidence for the pathway: by sequence model

Pathway: dTTP biosynthesis (pyrimidine metabolism) in Streptococcus pyogenes serotype M3 (strain SSI-1).
